Pathway figure: Biphasic Effect of Retinoic Acid Signaling Pathway on the Biased Differentiation of Atrial-like and Sinoatrial Node-like Cells from hiPSC
Paper: The Biphasic Effect of Retinoic Acid Signaling Pathway on the Biased Differentiation of Atrial-like and Sinoatrial Node-like Cells from hiPSC. Feng Liu, et al. Int J Stem Cells. 2022;15(3):247-257. PMC9396015, F8

Caption: Graphic abstract. Working model of biphasic effect of modulating RA signaling on the enrichment differentiation of atrial-like and sinoatrial node-like cells based on the GiWi method. During the cardiac mesoderm stage of pan cardio-myocytes differentiation from hiPSCS, activation of RA signaling pathway promotes biased differentiation of atrial-like cells. In contrast, enrichment differentiation of sinoatrial node-like cells could be enabled by RA inhibition.
